# CLDN3 (claudin 3)

Organism: Homo sapiens
Source: CollecTRI2
Regulator class: other regulator or complex
Content: signed links from curated resources and from text mining of abstracts (ExTRI2); counts in brackets are statements of an increase or a decrease

Activated targets (5):
- BEST1 (bestrophin 1): GOA
- FRZB (frizzled related protein): GOA
- SFRP5 (secreted frizzled related protein 5): GOA
- SLC38A11 (solute carrier family 38 member 11): GOA
- TTR (transthyretin): GOA

Repressed targets (2):
- EGFR (epidermal growth factor receptor): GOA
- MYC (MYC proto-oncogene, bHLH transcription factor): GOA
